sarcosine oxidase beta subunit (soxB, PA5416)

Organism: Pseudomonas aeruginosa PAO1
Location: Cytoplasmic
General function: sarcosine catabolic process, tetrahydrofolate metabolic process, oxidation-reduction process, sarcosine catabolic process
Specific function: sarcosine oxidase activity, oxidoreductase activity

Reactions:
sarcosine + oxygen + H2O => hydrogen peroxide + formaldehyde + glycine

Gene Ontology:
Function: sarcosine oxidase activity; oxidoreductase activity
Process: sarcosine catabolic process; tetrahydrofolate metabolic process; oxidation-reduction process; sarcosine catabolic process